Cox10, cytochrome c oxidase assembly protein 10 (Mus musculus)
============================================================

Lipid-related gene in the LIPID MAPS Proteome Database (LMP001856). Gene ID 70383. UniProt Q3U3N1.

Synonyms: 2410004F01Rik; AU042636
Map Location: 11 B3 11
Function: Converts protoheme IX and farnesyl diphosphate to heme O.
Similarity: Belongs to the ubiA prenyltransferase family.
Subcellular Location: Mitochondrion membrane .
GO function: cytochrome-c oxidase activity (IEA); protoheme IX farnesyltransferase activity (IEA)
GO process: aerobic respiration (IMP); cytochrome complex assembly (IDA); heme a biosynthetic process (IDA); heme O biosynthetic process (IEA); mitochondrial fission (IMP); mitochondrion organization (IMP); respiratory chain complex IV assembly (IEA)
GO component: integral component of membrane (IEA); mitochondrial membrane (IEA); mitochondrion (IDA)
Domains: Protohaem IX farnesyltransferase; Protohaem IX farnesyltransferase, mitochondria; UbiA prenyltransferase family